MNXR206428: reaction in the MetaNetX namespace

Reaction: PMF [side 1] + Prolyl-Leucyl-Arginine [side 1] = PMF [side 2] + Prolyl-Leucyl-Arginine [side 2]
Mass and charge balanced. Transport between compartments.

The same reaction in each source database:
- VMH PROLEUARGt: h [extracellular] + Prolyl-Leucyl-Arginine [extracellular] => h [cytosol] + Prolyl-Leucyl-Arginine [cytosol]
